germacrene biosynthesis

Organisms with evidence: Artemisia annua, Cichorium intybus, Cistus creticus, Lactuca sativa romaine, Pogostemon cablin, Solanum habrochaites, Solanum lycopersicum, Solidago canadensis, Zingiber officinale
Source: MetaCyc

Identifier: PWY-5733
Synonyms: germacrene pathway
Pathway class: Sesquiterpenoid Biosynthesis
Linked pathways: germacrene A -> costunolide biosynthesis I; (2E,6E)-farnesyl diphosphate -> trans, trans-farnesyl diphosphate biosynthesis
Expected taxonomic range: Magnoliopsida
Expected taxonomic range: Magnoliopsida
References: PMID 12031443, 9482865, 9701594, 16839518, 12127586

Summary:
Germacrenes are the bitter sesquiterpene olefins produced by a number of plants representing compounds that possess antifeedant, antimicrobial and insecticidal properties and also function as insect pheromones [Rostelien00]. There are 4 known types of germacrenes, germacrene A, (E,E)-germacrene B, germacrene C, (-)-germacrene D, which are unstable due to their susceptibility to proton-induced cyclization towards α-selinene and β-selinene [PMID 9701594].

Most of these compounds can exist as enantiomers. Germacrene A is postulated to be an intermediate bound to sesquiterpene cyclase(s) involved in the biosynthesis of patchoulol, aristolochene, capsidiol and vetispiradiene. Insect response studies show that (-)-germacrene D targets insect neurons in a highly selective way and significantly stands out amongst a host of similar compounds [Rostelien00].

Germacrene synthases, the specific sesquiterpene synthases that cyclize (2E,6E)-farnesyl diphosphate into germacrenes have been isolated from a number of plants including, Solidago canadensis [PMID 12127586], Solanum lycopersicum [PMID 9482865], Lactuca sativa romaine [PMID 12031443] and others. The enantiomer-specific synthases produce different enantiomeric products [PMID 16839518]. The biosynthesis of these compounds involves stereoselective oxidative enzymes that might be useful as catalysts in organic syntheses [PMID 9701594]. Active site modification and mutagenesis studies show that subtle changes in the active site residues are necessary for carrying out the synthesis of enantiomeric germacrenes. On the other side it has been demonstrated that the Mg2+-binding motif of the sesquiterpene synthases might not be as stringent as previously thought as the aspartate at position 303 can either be replaced by asparagine or might even be lacking as found for the germacrene D synthase (Sc11) of Solidago canadensis [PMID 12127586].

Reactions in order:
1. (2E,6E)-farnesyl diphosphate => (E,E)-germacrene B + diphosphate (EC 4.2.3.71; RXN-8553)
   enzyme: germacrene B synathse, gene not recorded (protein germacrene B synthase)
   enzyme: germacrene B synthase [Cistus creticus], encoded by GBS (B4YYR2)
   enzyme: (E,E)-germacrene B synthase [Abies grandis], encoded by f-δsel1 (O64404)
   enzyme: germacrene B synathse [Solanum habrochaites], encoded by SSTLH1
2. (2E,6E)-farnesyl diphosphate => germacrene C + diphosphate (EC 4.2.3.60; RXN-8561)
   enzyme: germacrene C synthase [Abies grandis], encoded by f-δsel1 (O64404)
   enzyme: germacrene C synthase [Solanum lycopersicum], encoded by SSTLE1 (O64961)
3. (2E,6E)-farnesyl diphosphate => (-)-germacrene D + diphosphate (EC 4.2.3.75; RXN-8562)
   enzyme: germacrene D synthase [Abies grandis], encoded by f-δsel1 (O64404)
   enzyme: germacrene D synthase [Solanum habrochaites], encoded by SSTLH2 (Q9FQ26)
   enzyme: germacrene D synthase [Solidago canadensis], encoded by Sc19 (Q70EZ6)
   enzyme: (-)-germacrene D synthase [Pogostemon cablin], encoded by PatTpsB15 (Q49SP4), PatTpsBF2 (Q49SP6)
4. (2E,6E)-farnesyl diphosphate => (+)-germacrene D + diphosphate (EC 4.2.3.77; RXN-8939)
   enzyme: germacrene D synthase [Solidago canadensis], encoded by Sc11 (Q70EZ7)
   enzyme: (+)-germacrene D synthase, gene not recorded
   enzyme: (+)-germacrene D synthase [Zingiber officinale], encoded by (+)-germacrene D synthase (Q0VHD6); cofactors: Mn2+, Ni2+, Co2+, Mg2+; inhibited by Cu2+, Zn2+
5. (2E,6E)-farnesyl diphosphate => (+)-germacrene A + diphosphate (EC 4.2.3.23; RXN-11527)
   enzyme: germacrene A synthase [Artemisia annua], encoded by GAS (Q1PDD2)
   enzyme: germacrene A synthase [Tanacetum parthenium], encoded by GAS (F8UL80)
   enzyme: δ-guaiene synthase [Aquilaria crassna], encoded by C3 (D0VMR7), C2 (D0VMR6)
   enzyme: germacrene A synthase [Lactuca sativa], encoded by LTC1 (Q8S3A6), LTC2 (Q8S3A5); cofactors: Mg2+
   enzyme: germacrene A synthase [Pogostemon cablin], encoded by PatTpsCF2 (Q49SP5)
   enzyme: germacrene A synthase [Cichorium intybus], encoded by CiGASsh (Q8LSC2), CiGASlo (Q8LSC3)
   enzyme: germacrene A synthase [Lactuca sativa], encoded by LTC1 (Q8S3A6), LTC2 (Q8S3A5)
   enzyme: δ-selinene synthase [Abies grandis], encoded by f-δsel1 (O64404)
   enzyme: germacrene A synthase [Abies grandis], encoded by f-δsel1 (O64404)

Genes (18): GBS, f-δsel1, SSTLH1, SSTLE1, SSTLH2, Sc19, PatTpsB15, PatTpsBF2, Sc11, (+)-germacrene D synthase, GAS, C3, LTC1, PatTpsCF2, CiGASsh, CiGASlo, LTC2, C2
